MTSS1 (metastasis suppressor 1)
Signalling relations curated in SPIKE. Organism: Homo sapiens.

Upstream: MYC inhibits (-) MTSS1 by transcription regulation. MYC putative target genes [Zeller 2006, PMID 17093053]
Upstream: CREB1 activates (+) MTSS1 by transcription regulation. CREB1 TF target genes [Sherman 2010, PMID 20864035]
Interacts with: RECQL5 (IP) [PMID 16169070]; HTT (IP) [PMID 15383276, 16713569]